Text mining of the figure suggests these Homo sapiens genes: SRF, RHOA, PER1, PER2, NR1D1
Text mining of the figure suggests these Mus musculus genes: Srf, Rhoa, Per1, Per2, Nr1d1, H1

Caption: In healthy muscle, systemic cues activate RhoA in peripheral tissues which in turn regulates diurnal polymerisation (F-actin) and de-polymerisation (globular (G)-actin) of actin. During the de-polymerisation stage, G-actin preferentially binds to myocardin-related transcription factor (MRTF). However, when this shifts to the polymerisation phase, the G-actin pool diminishes and unbound MRTF translocates into the nucleus and influences expression of SRF. SRF activation regulates transcription of SRF target genes including the core clock genes—Per1 and Per2, as well as secondary loop clock genes—Rora1 and Nr1d1, and cytoskeletal genes such as Acta. When dystrophin is absent, F-actin is not stable and the cell shifts to the de-polymerised state. G-actin binds to MRTF and therefore SRF transcription is hampered.
Paper: Dystrophin involvement in peripheral circadian SRF signalling. Corinne A Betts, et al. Life Sci Alliance. 2021 Oct;4(10):e202101014. PMC8363758, F6
Pathway figure: Schematic illustrating RhoA-actin-serum response factor (SRF) signalling pathway
